VEGFA(165)-VEGFR2-NRP1 complex

Organism: Homo sapiens

Subunits
Vascular endothelial growth factor receptor 2 (KDR, UniProt P35968), EC 2.7.10.1. Receptor for VEGF or VEGFC. Has a tyrosine-protein kinase activity. The VEGF-kinase ligand/receptor signaling system plays a key role in vascular development and regulation of vascular permeability. In case of HIV-1 infection, the interaction with extracellular viral Tat protein seems to enhance angiogenesis in Kaposi's sarcoma lesions
Neuropilin-1 (NRP1, UniProt O14786). The membrane-bound isoform 1 is a receptor involved in the development of the cardiovascular system, in angiogenesis, in the formation of certain neuronal circuits and in organogenesis outside the nervous system. It mediates the chemorepulsant activity of semaphorins. It binds to semaphorin 3A, The PLGF-2 isoform of PGF, The VEGF-165 isoform of VEGF and VEGF-B. Coexpression with KDR results in increased VEGF-165 binding to KDR as well as increased chemotaxis. It may regulate VEGF-induced angiogenesis.
Vascular endothelial growth factor A (VEGFA, UniProt P15692). Growth factor active in angiogenesis, vasculogenesis and endothelial cell growth. Induces endothelial cell proliferation, promotes cell migration, inhibits apoptosis and induces permeabilization of blood vessels. Binds to the FLT1/VEGFR1 and KDR/VEGFR2 receptors, heparan sulfate and heparin. NRP1/Neuropilin-1 binds isoforms VEGF-165 and VEGF-145. Isoform VEGF165B binds to KDR but does not activate downstream signaling pathways, does not activate angiogenesis and inhibits tumor growth